limonoid glucosyltransferase
EC 2.4.1.210
Class: Transferases > Glycosyltransferases > Hexosyltransferases
Systematic name: UDP-alpha-D-glucose:limonin 17-O-beta-D-glucosyltransferase (configuration-inverting)
Also called: uridine diphosphoglucose-limonoid glucosyltransferase; UDP-glucose:limonin glucosyltransferase

[Reaction]
  UDP-alpha-D-glucose + limonin = limonin 17-O-beta-D-glucoside + UDP

[Reactions in KEGG]
  Limonoate A-ring-lactone + UDP-glucose <=> Glucosyl-limonin + UDP (R08859)
  UDP-glucose + Limonin <=> Glucosyl-limonin + UDP (R05325)

[Substrates]
  UDP-alpha-D-glucose; limonin

[Products]
  limonin 17-O-beta-D-glucoside; UDP

[Comment]
  The enzyme purified from navel orange albedo tissue also acts on the related tetranortriterpenoid nomilin.

[Orthologs]
  limonoid glucosyltransferase (K08236)

[History]
  EC 2.4.1.210 created 2000

[References]
  Hasegawa S et al. Purification of limonoid glucosyltransferase from navel orange albedo tissue. Phytochemistry 46:33-37 (1997)
